Proposed interaction model of Yersinia pestis effectors, Yops, with the pyrin inflammasome
The Pyrin Inflammasome in Health and Disease. Oskar Schnappauf, et al. Front Immunol. 2019;10:1745. PMC6698799, F3

Proposed interaction model of Yersinia pestis effectors, Yops, with the pyrin inflammasome. Yersinia pestis effectors YopE (by promoting GTP hydrolysis) and YopT (by catalyzing cleavage and detachment of RhoA from the plasma membrane) inactivate RhoA. This results in reduced PKN1/2 activity, which in turn promotes the assembly of a pyrin inflammasome. Other bacterial toxins such as Clostridium difficile toxin B/TcdB (by glycosylation) or deleterious mutations in key enzymes of the mevalonate kinase pathway (Mut-MVK) also cause RhoA-inactivation. By delivering the additional effector YopM to the host cell, Yersinia pestis maintains virulence. YopM stimulates the PKN-1/2-mediated phosphorylation of pyrin and thereby the inhibition of pyrin inflammasome by hijacking host kinases PKN-1/2.

Candidate Homo sapiens genes, from OCR of the figure and alias matching: RHO, MVK, PKN2, PKN1
